One subsystem of OptFlux repository model iSR432, a genome-scale metabolic model of an organism that the file does not name: 3 reactions.

1. acetyl-CoAsynthase(propionate), EC 6.2.1.1
   ATP C10H12N5O13P3 + CoA + Propionate (n-C3:0) -> AMP C10H12N5O7P + Propanoyl-CoA + Diphosphate  (cytosol)

2. _2-methylcitratesynthase, EC 2.3.3.5
   H2O + Oxaloacetate + Propanoyl-CoA -> 2-Methylcitrate + CoA + H+  (cytosol)

3. _2-Hydroxybutyrate:NAD+oxidoreductase, EC 1.1.1.27
   2 Hydroxybutyrate C4H7O3 + NAD+ <-> 2-Oxobutanoate + H+ + NADH  (cytosol)

Subsystem: Propanoate Metabolism